# gerM

Organism: Bacillus subtilis 168
Source: DBTBS 4.1

Genes
Genes Synonyms Direction Genome position Function COG ID
gerM
- 2902002..2903102 COG5401R

Operon evidence: Genome analysis
Reference: Wipat A, et al. (1996)

Promoters

Binding factor Regulation Location Absolute position Binding seq.(cis-element) Experimental evidence
SigE Promoter -39:+8 2903120..2903166 TTCGGTCTATTTCCTAAAGAGGCTCGTATACATAATAGTACAAACAT Eichenberger P, et al. (2003): AR, 5'-RACE-PCR
SpoIIID Negative ND ND ND Eichenberger P, et al. (2004): GS AR

Terminator

Terminator sequence Absolute position Position from stop codon Free energy [kcal/mol] Downstream of
AGAAAGAGGTTAGCGTTCCGGCTGCCTCTTTCTTTATTCAATT
     >>>>>>>>>      <<<<<<<<
2901950..2901972
30..52
-10.7
gerM
